SEHR_STEM-BASE_UP
Arabidopsis thaliana, PlantGSEA

Up-Genes preferentially expressed at the stem base. (Table S2 PubmedID:20579310)

After primary growth, most dicotyledonous plants undergo secondary growth. Secondary growth involves an increase in the diameter of shoots and roots through formation of secondary vascular tissue. A hallmark of secondary growth initiation in shoots of dicotyledonous plants is the initiation of meristematic activity between primary vascular bundles, i.e. in the interfascicular regions. This results in establishment of a cylindrical meristem, namely the vascular cambium. Surprisingly, despite its major implications for plant growth and the accumulation of biomass, the molecular regulation of secondary growth is only poorly understood. Here, we combine histological, molecular and genetic approaches to characterize interfascicular cambium initiation in the Arabidopsis thaliana inflorescence shoot. Using genome-wide transcriptional profiling, we show that stress-related and touch-inducible genes are up-regulated in stem regions where secondary growth takes place. Furthermore, we show that the products of COI1, MYC2, JAZ7 and the touch-inducible gene JAZ10, which are components of the JA signalling pathway, are cambium regulators. The positive effect of JA application on cambium activity confirmed a stimulatory role of JA in secondary growth, and suggests that JA signalling triggers cell divisions in this particular context

Authors: Liming Lai and Xijin Ge
Collection: Literature

Genes (92):
ACO1, ADH1, AOC3, ASN1, AT1G05710, AT1G09750, AT1G15010, AT1G18740, AT1G27030, AT1G31550, AT1G49310, AT1G53885, AT1G62480, AT1G65500, AT2G23120, AT2G32870, AT2G35290, AT2G42720, AT2G46890, AT3G03270, AT3G08890, AT3G10080, AT3G15680, AT3G45160, AT3G53235,
AT3G53960, AT3G57450, AT4G11211, AT4G22212, AT4G27450, AT4G27652, AT4G27654, AT4G29780, AT5G03545, AT5G13140, AT5G22490, BAP1, BGLU15, BOR1, CAF1a, CBF2, CML38, CWLP, DIC2, DIR1, DRT100, ERF104, EXLA1, FAR6, FBS1,
GSTF12, HMT3, J8, JAZ10, JAZ7, JAZ8, LBD41, LCR67, LP1, LSH10, LTL1, MBP1, MLP28, MLP31, MLP34, MYB114, NIP5;1, NSP1, NUDT21, OPR3, PAP1, PCK1, PDF1.2, PDF1.2b, PMEPCRA,
PR4, PRP4, RAP2.6, RAV2, RR5, RRTF1, RTFL8, TAS3, TCH2, TLL1, TT4, UBC28, UCP5, UMAMIT20, USPL1, XTH7, ZIGA4
